Reaction: (E)-coumaryl acetate (MNXM11160) + NADPH (MNXM738702) = chavicol (MNXM16657) + acetate (MNXM26) + NADP(+) (MNXM5)
Mass and charge balanced.

The same reaction in each source database:
- KEGG: Coumaryl acetate + NADPH + H+ <=> Chavicol + NADP+ + Acetate
- ModelSEED: NADPH + coumaryl acetate = NADP + Acetate + Chavicol

Names: chavicol:NADP+ oxidoreductase; eugenol synthase
EC numbers: 1.1.1.318 (eugenol synthase)
Source identifiers: KEGG R10249, ModelSEED rxn40103
MetaNetX MNXR113607
